an alpha-L-Fuc-(1->2)-beta-D-Gal-(1->3)-beta-D-GalNAc derivative + UDP-alpha-D-galactose = an alpha-D-Gal-(1->3)-[alpha-L-Fuc-(1->2)]-beta-D-Gal-(1->3)-beta-D-GalNAc derivative + UDP + H(+)
Rhea reaction RHEA:84739

Left side:
- an alpha-L-Fuc-(1->2)-beta-D-Gal-(1->3)-beta-D-GalNAc derivative [α-L-Fuc-(1→2)-β-D-Gal-(1→3)-β-D-GalNAc]: CHEBI:233970; formula C20H34NO15R, charge 0; SMILES *O[C@@H]1O[C@H](CO)[C@H](O)[C@H](O[C@@H]2O[C@H](CO)[C@H](O)[C@H](O)[C@H]2O[C@@H]2O[C@@H](C)[C@@H](O)[C@@H](O)[C@@H]2O)[C@H]1NC(C)=O
- UDP-alpha-D-galactose [UDP-α-D-galactose(2−)]: CHEBI:66914; formula C15H22N2O17P2, charge -2; SMILES O=c1ccn([C@@H]2O[C@H](COP(=O)([O-])OP(=O)([O-])O[C@H]3O[C@H](CO)[C@H](O)[C@H](O)[C@H]3O)[C@@H](O)[C@H]2O)c(=O)[nH]1
Right side:
- an alpha-D-Gal-(1->3)-[alpha-L-Fuc-(1->2)]-beta-D-Gal-(1->3)-beta-D-GalNAc derivative [α-D-Gal-(1→3)-[α-L-Fuc-(1→2)]-β-D-Gal-(1→3)-β-D-GalNAc]: CHEBI:233971; formula C26H44NO20R, charge 0; SMILES *O[C@@H]1O[C@H](CO)[C@H](O)[C@H](O[C@@H]2O[C@H](CO)[C@H](O)[C@H](O[C@H]3O[C@H](CO)[C@H](O)[C@H](O)[C@H]3O)[C@H]2O[C@@H]2O[C@@H](C)[C@@H](O)[C@@H](O)[C@@H]2O)[C@H]1NC(C)=O
- UDP [UDP(3−)]: CHEBI:58223; formula C9H11N2O12P2, charge -3; SMILES O=c1ccn([C@@H]2O[C@H](COP(=O)([O-])OP(=O)([O-])[O-])[C@@H](O)[C@H]2O)c(=O)[nH]1
- H(+) [hydron]: CHEBI:15378; formula H, charge 1; SMILES [H+]
Reaction SMILES (left to right): *O[C@@H]1O[C@H](CO)[C@H](O)[C@H](O[C@@H]2O[C@H](CO)[C@H](O)[C@H](O)[C@H]2O[C@@H]2O[C@@H](C)[C@@H](O)[C@@H](O)[C@@H]2O)[C@H]1NC(C)=O.O=C1C=CN([C@@H]2O[C@H](COP(=O)([O-])OP(=O)([O-])O[C@H]3O[C@H](CO)[C@H](O)[C@H](O)[C@H]3O)[C@@H](O)[C@H]2O)C(=O)N1>>*O[C@@H]1O[C@H](CO)[C@H](O)[C@H](O[C@@H]2O[C@H](CO)[C@H](O)[C@H](O[C@H]3O[C@H](CO)[C@H](O)[C@H](O)[C@H]3O)[C@H]2O[C@@H]2O[C@@H](C)[C@@H](O)[C@@H](O)[C@@H]2O)[C@H]1NC(C)=O.O=C1C=CN([C@@H]2O[C@H](COP(=O)([O-])OP(=O)([O-])[O-])[C@@H](O)[C@H]2O)C(=O)N1.[H+]
Status: approved, chemically balanced.
Gene Ontology function: GO:0004381 fucosylgalactoside 3-alpha-galactosyltransferase activity
Comment: Citation (not indexed by PubMed): DOI: 10.1021/acscatal.6b02755 J Ye, X Liu, P Peng, W Yi, X Chen, F Wang, H Cao (2016) Diversity-oriented enzymatic modular assembly of ABO histo-blood group antigens. ACS Catalysis, 6, 12, 8140-8144
Specific form of: an alpha-L-fucosyl-(1->2)-beta-D-galactosyl derivative + UDP-alpha-D-galactose = an alpha-D-galactosyl-(1->3)-[alpha-L-fucosyl-(1->2)]-beta-D-galactosyl derivative + UDP + H(+) (RHEA:14349)

Enzymes curated in Swiss-Prot (1 proteins, 1 organisms):
- Homo sapiens (Human): ABO, Histo-blood group ABO system transferase (P16442; physiological direction left-to-right; experimental)
